L-isoleucine biosynthesis in Methanoregula boonei (strain DSM 21154 / JCM 14090 / 6A8)

Class: Amino-acid biosynthesis

Sub-pathway: L-isoleucine from 2-oxobutanoate
Step 2 of 4: Ketol-acid reductoisomerase (NADP(+)), gene ilvC (Mboo_0481), UniProt A7I5I8, EC 1.1.1.86
  (2R)-2,3-dihydroxy-3-methylbutanoate + NADP(+) = (2S)-2-acetolactate + NADPH + H(+) [RHEA:22068]
  (2R,3R)-2,3-dihydroxy-3-methylpentanoate + NADP(+) = (S)-2-ethyl-2-hydroxy-3-oxobutanoate + NADPH + H(+) [RHEA:13493]
  Cofactors: Mg(2+)
  Evidence for the pathway: by sequence model
Step 3 of 4: Dihydroxy-acid dehydratase, gene ilvD (Mboo_1203), UniProt A7I7L0, EC 4.2.1.9
  (2R)-2,3-dihydroxy-3-methylbutanoate => 3-methyl-2-oxobutanoate + H2O [RHEA:24809]
  (2R,3R)-2,3-dihydroxy-3-methylpentanoate => (S)-3-methyl-2-oxopentanoate + H2O [RHEA:27694]
  Cofactors: [2Fe-2S] cluster, Mg(2+)
  Function: Functions in the biosynthesis of branched-chain amino acids. Catalyzes the dehydration of (2R,3R)-2,3-dihydroxy-3-methylpentanoate (2,3-dihydroxy-3-methylvalerate) into 2-oxo-3-methylpentanoate (2-oxo-3-methylvalerate) and of (2R)-2,3-dihydroxy-3-methylbutanoate (2,3-dihydroxyisovalerate) into 2-oxo-3-methylbutanoate (2-oxoisovalerate), the penultimate precursor to L-isoleucine and L-valine, respectively.
  Evidence for the pathway: by sequence model
